Text mining of the figure suggests these Homo sapiens genes: GPI, PGM3, UAP1, OGT, OGA

Caption: The nutritional sensing O-GlcNAcylation. UDP-GlcNAc, OGT's nucleotide sugar donor, is provided by the Hexosamine Biosynthetic Pathway (HBP) at the crossroad of glucose, amino acids, fatty acids and nucleotides metabolisms. UDP-GlcNAc levels are thus tightly correlated to the nutritional status of the organism. O-GlcNAcylation levels are regulated by a unique couple of enzymes: OGT that catalyzes the transfer of GlcNAc from UDP-GlcNAc onto the target protein and OGA that hydrolyzes the residue. HK, hexokinase; GPI, glucose-6-phosphate isomerase; GFAT, fructose-6-phosphate amidotransferase; GNA1, Glucosamine 6-phosphate N-acetyltransferase; PGM3, phosphoacetylglucosamine mutase; UAP1, UDP-N-acetylhexosamine pyrophosphorylase.
Paper: Regulation of Polycomb Repression by O-GlcNAcylation: Linking Nutrition to Epigenetic Reprogramming in Embryonic Development and Cancer. Amélie Decourcelle, et al. Front Endocrinol (Lausanne). 2019;10:117. PMC6400832, F1
Pathway figure: The nutritional sensing O-GlcNAcylation
